Candidate Homo sapiens genes, from OCR of the figure and alias matching: LPA, ACY1, DAG1, PC

Caption: Metabolic pathways and gene expression patterns of oil accumulation during seed development of A. sphaerocephala. Note: The seven colored boxes in each horizontal row correspond to the seven developmental stages. The expression level of each gene in the heatmap is the sum of the FPKM of all DEGs encoding the enzyme. The color scale indicates the expression levels (represented by the log2FPKM) of genes. The dotted line represents acyl flux, the green line represents the Kennedy pathway (acyl-CoA dependent pathway), the purple line represents the acyl-CoA independent pathway, the orange line represents acyl editing, and the blue represents PC-derived DAG synthesis, DAG (1) represents the DAG in the de novo biosynthesis, and DAG (2) represents the DAG derived from the PC. Abbreviations: ACCase, acetyl-CoA carboxylase; BC, biotin carboxylase; BCCP, biotin carboxyl carrier protein; α-CT, α-carboxyltransferase; β-CT, β-carboxyltransferase; ACP, acyl carrier protein; MAT, malonyl-CoA ACP S-malonytransferase; KAS, 3-ketoacyl-ACP synthase; KAR, 3-oxoacyl-ACP reductase; HAD, 3-hydroxyacyl-ACP dehydratase; EAR, enoyl-ACP reductase; SAD, stearoyl-ACP desaturase; FAT, fatty acyl-ACP thioesterase; LACS, long chain acyl-CoA; GPAT, glycerol-3-phosphate acyltransferase; PDAT, phospholipid: diacylglycerol acyltransferase; LPAT, 1ysophosphatidic acid acyltransferase; DGAT, acyl-CoA: diacylglycerol acyltransferase; PDCT, phosphatidylcholine:diacylglycerol cholinephosphotransferase; CPT, diacylglycerol cholinephosphotransferas; LPCAT, lysophosphatidylcholine acyltransferase; PLA2, phospholipase A2; PAP, phosphate phosphatase; FAD2, omega-6 desaturase; FAD3, omega-3 desaturase; G-3-P, Glycerol-3-phosphate; LPA, Lyso-phosphatidic acid; PA, Phosphatidic acid; PC, phosphatidylcholine; LPC, lysophosphatidylcholine; DAG, 1,2-Diacylglycerol; TAG, Triacylglycerol.
Paper: Transcriptomic Analysis Reveals Key Genes Involved in Oil and Linoleic Acid Biosynthesis during Artemisia sphaerocephala Seed Development. Shuzhen Nan, et al. Int J Mol Sci. 2021 Aug;22(16):8369. PMC8395072, F3
Pathway figure: Transcriptomic Analysis Reveals Key Genes Involved in Oil and Linoleic Acid Biosynthesis during Artemisia sphaerocephala Seed Development
